RHEA:14465: histidinol-phosphatase

Enzyme classification: EC 3.1.3.15, histidinol-phosphatase
Equation: L-histidinol phosphate + H2O = L-histidinol + phosphate
Left side:
- L-histidinol phosphate [L-histidinol phosphate(1−)]: CHEBI:57980; formula C6H11N3O4P, charge -1; SMILES [NH3+][C@H](COP(=O)([O-])[O-])Cc1c[nH]cn1
- H2O [water]: CHEBI:15377; formula H2O, charge 0; SMILES O
Right side:
- L-histidinol [L-histidinol(1+)]: CHEBI:57699; formula C6H12N3O, charge 1; SMILES [NH3+][C@H](CO)Cc1c[nH]cn1
- phosphate [hydrogenphosphate]: CHEBI:43474; formula HO4P, charge -2; SMILES O=P([O-])([O-])O
Reaction SMILES (left to right): [NH3+][C@H](COP(=O)([O-])[O-])CC1=CNC=N1.[H]O[H]>>[NH3+][C@H](CO)CC1=CNC=N1.O=P([O-])([O-])O
Status: approved, chemically balanced.
Gene Ontology function: GO:0004401 histidinol-phosphatase activity
Cross-references: EcoCyc HISTIDPHOS-RXN; MetaCyc HISTIDPHOS-RXN; KEGG R03013

Enzymes curated in Swiss-Prot (79 proteins, 79 organisms):
- Arabidopsis thaliana (Mouse-ear cress): HISN7, Bifunctional phosphatase IMPL2, chloroplastic (Q6NPM8; experimental; PMID:20023146)
- Bacteroides thetaiotaomicron (strain ATCC 29148 / DSM 2079 / JCM 5827 / CCUG 10774 / NCTC 10582 / VPI-5482 / E50): hisB, Histidine biosynthesis bifunctional protein HisB (Q8ABA7; experimental; PMID:25848029)
- Escherichia coli O157:H7: hisB, Histidine biosynthesis bifunctional protein HisB (Q9S5G5; experimental; PMID:16966333)
- Spirosoma linguale (strain ATCC 33905 / DSM 74 / LMG 10896 / Claus 1): hisB, Histidine biosynthesis bifunctional protein HisB (D2QPE6; experimental; PMID:25848029)
- Actinobacillus pleuropneumoniae serotype 3 (strain JL03): hisB, Histidine biosynthesis bifunctional protein HisB (B0BU51; by sequence model)
- Actinobacillus pleuropneumoniae serotype 5b (strain L20): hisB, Histidine biosynthesis bifunctional protein HisB (A3N3W1; by sequence model)
- Actinobacillus pleuropneumoniae serotype 7 (strain AP76): hisB, Histidine biosynthesis bifunctional protein HisB (B3GZG9; by sequence model)
- Actinobacillus succinogenes (strain ATCC 55618 / DSM 22257 / CCUG 43843 / 130Z): hisB, Histidine biosynthesis bifunctional protein HisB (A6VM11; by sequence model)
- Bacillus subtilis (strain 168): hisK, Histidinol-phosphatase (O34411)
- Bacteroides fragilis (strain ATCC 25285 / DSM 2151 / CCUG 4856 / JCM 11019 / LMG 10263 / NCTC 9343 / Onslow / VPI 2553 / EN-2): hisB, Histidine biosynthesis bifunctional protein HisB (Q5LB00; by sequence model)
- Bacteroides fragilis (strain YCH46): hisB, Histidine biosynthesis bifunctional protein HisB (Q64RE9; by sequence model)
- Baumannia cicadellinicola subsp. Homalodisca coagulata: hisB, Histidine biosynthesis bifunctional protein HisB (Q1LT69; by sequence model)
- Blochmanniella floridana: hisB, Histidine biosynthesis bifunctional protein HisB (Q7VQW8; by sequence model)
- Buchnera aphidicola subsp. Acyrthosiphon pisum (strain 5A): hisB, Histidine biosynthesis bifunctional protein HisB (B8D8Q4; by sequence model)
- Buchnera aphidicola subsp. Acyrthosiphon pisum (strain APS) (Acyrthosiphon pisum symbiotic bacterium): hisB, Histidine biosynthesis bifunctional protein HisB (P57203; by sequence model)
- Buchnera aphidicola subsp. Acyrthosiphon pisum (strain Tuc7): hisB, Histidine biosynthesis bifunctional protein HisB (B8D708; by sequence model)
- Buchnera aphidicola subsp. Baizongia pistaciae (strain Bp): hisB, Histidine biosynthesis bifunctional protein HisB (P59454; by sequence model)
- Buchnera aphidicola subsp. Schizaphis graminum (strain Sg): hisB, Histidine biosynthesis bifunctional protein HisB (Q9ZHE4; by sequence model)
- Campylobacter jejuni (strain RM1221): hisB, Histidine biosynthesis bifunctional protein HisB (Q5HSJ2; by sequence model)
- Campylobacter jejuni subsp. doylei (strain ATCC BAA-1458 / RM4099 / 269.97): hisB, Histidine biosynthesis bifunctional protein HisB (A7H5U9; by sequence model)
- Campylobacter jejuni subsp. jejuni serotype O:2 (strain ATCC 700819 / NCTC 11168): hisB, Histidine biosynthesis bifunctional protein HisB (Q9PM76; by sequence model)
- Campylobacter jejuni subsp. jejuni serotype O:23/36 (strain 81-176): hisB, Histidine biosynthesis bifunctional protein HisB (A1W1K1; by sequence model)
- Campylobacter jejuni subsp. jejuni serotype O:6 (strain 81116 / NCTC 11828): hisB, Histidine biosynthesis bifunctional protein HisB (A8FNR1; by sequence model)
- Chlorobaculum parvum (strain DSM 263 / NCIMB 8327) (Chlorobium vibrioforme subsp. thiosulfatophilum): hisN, Histidinol-phosphatase (P56160)
- Clostridium acetobutylicum (strain ATCC 824 / DSM 792 / JCM 1419 / IAM 19013 / LMG 5710 / NBRC 13948 / NRRL B-527 / VKM B-1787 / 2291 / W): hisK, Probable histidinol-phosphatase (P58291)
- Colwellia psychrerythraea (strain 34H / ATCC BAA-681) (Vibrio psychroerythus): hisB, Histidine biosynthesis bifunctional protein HisB (Q47XB6; by sequence model)
- Corynebacterium glutamicum (strain ATCC 13032 / DSM 20300 / JCM 1318 / BCRC 11384 / CCUG 27702 / LMG 3730 / NBRC 12168 / NCIMB 10025 / NRRL B-2784 / 534): hisN, Histidinol-phosphatase (Q8NS80; curator inference; PMID:16901339)
- Deinococcus radiodurans (strain ATCC 13939 / DSM 20539 / JCM 16871 / CCUG 27074 / LMG 4051 / NBRC 15346 / NCIMB 9279 / VKM B-1422 / R1): hisK, Probable histidinol-phosphatase (Q9RX45)
- Escherichia coli (strain K12): hisB, Histidine biosynthesis bifunctional protein HisB (P06987; by sequence model)
- Escherichia coli O6:H1 (strain CFT073 / ATCC 700928 / UPEC): hisB, Histidine biosynthesis bifunctional protein HisB (Q8FG50; by sequence model)
- Haemophilus influenzae (strain 86-028NP): hisB, Histidine biosynthesis bifunctional protein HisB (Q4QN72; by sequence model)
- Haemophilus influenzae (strain ATCC 51907 / DSM 11121 / KW20 / Rd): hisB, Histidine biosynthesis bifunctional protein HisB (P44327; by sequence model)
- Haemophilus influenzae (strain PittEE): hisB, Histidine biosynthesis bifunctional protein HisB (A5UA18; by sequence model)
- Haemophilus influenzae (strain PittGG): hisB, Histidine biosynthesis bifunctional protein HisB (A5UGY3; by sequence model)
- Halalkalibacterium halodurans (strain ATCC BAA-125 / DSM 18197 / FERM 7344 / JCM 9153 / C-125) (Bacillus halodurans): hisK, Histidinol-phosphatase (Q9K801)
- Klebsiella pneumoniae subsp. pneumoniae (strain ATCC 700721 / MGH 78578): hisB, Histidine biosynthesis bifunctional protein HisB (A6TBC5; by sequence model)
- Lactococcus lactis subsp. lactis (strain IL1403) (Streptococcus lactis): hisK, Histidinol-phosphatase (Q02150)
- Legionella pneumophila (strain Lens): hisB, Histidine biosynthesis bifunctional protein HisB (Q5WX93; by sequence model)
- Legionella pneumophila (strain Paris): hisB, Histidine biosynthesis bifunctional protein HisB (Q5X5X1; by sequence model)
- Legionella pneumophila subsp. pneumophila (strain Philadelphia 1 / ATCC 33152 / DSM 7513): hisB, Histidine biosynthesis bifunctional protein HisB (Q5ZW89; by sequence model)
- Mannheimia succiniciproducens (strain KCTC 0769BP / MBEL55E): hisB, Histidine biosynthesis bifunctional protein HisB (Q65RB3; by sequence model)
- Mycobacterium tuberculosis (strain ATCC 25618 / H37Rv): hisN, Histidinol-phosphatase (P95189)
- Neisseria meningitidis serogroup C (strain 8013): NMV_1317, Histidinol-phosphatase (P0DV34; physiological direction left-to-right; curator inference; PMID:33139723)
- Pasteurella multocida (strain Pm70): hisB, Histidine biosynthesis bifunctional protein HisB (P57920; by sequence model)
- Pectobacterium atrosepticum (strain SCRI 1043 / ATCC BAA-672) (Erwinia carotovora subsp. atroseptica): hisB, Histidine biosynthesis bifunctional protein HisB (Q6D409; by sequence model)
- Photobacterium profundum (strain SS9): hisB, Histidine biosynthesis bifunctional protein HisB (P62455; by sequence model)
- Photorhabdus laumondii subsp. laumondii (strain DSM 15139 / CIP 105565 / TT01) (Photorhabdus luminescens subsp. laumondii): hisB, Histidine biosynthesis bifunctional protein HisB (Q7N6I2; by sequence model)
- Pseudoalteromonas atlantica (strain T6c / ATCC BAA-1087): hisB, Histidine biosynthesis bifunctional protein HisB (Q15RU7; by sequence model)
- Pseudomonas aeruginosa (strain ATCC 15692 / DSM 22644 / CIP 104116 / JCM 14847 / LMG 12228 / 1C / PRS 101 / PAO1): PA0335, Histidinol-phosphatase (Q9I6F6; physiological direction left-to-right; curator inference; PMID:31862725)
- Saccharomyces cerevisiae (strain ATCC 204508 / S288c) (Baker's yeast): HIS2, Histidinol-phosphatase (P38635)
- Salmonella paratyphi A (strain ATCC 9150 / SARB42): hisB, Histidine biosynthesis bifunctional protein HisB (Q5PDP5; by sequence model)
- Salmonella typhi: hisB, Histidine biosynthesis bifunctional protein HisB (Q8Z5J8; by sequence model)
- Salmonella typhimurium (strain LT2 / SGSC1412 / ATCC 700720): hisB, Histidine biosynthesis bifunctional protein HisB (P10368; by sequence model)
- Schizosaccharomyces pombe (strain 972 / ATCC 24843) (Fission yeast): SPCC1672.01, Probable histidinol-phosphatase (O14059)
- Shewanella oneidensis (strain ATCC 700550 / JCM 31522 / CIP 106686 / LMG 19005 / NCIMB 14063 / MR-1): hisB, Histidine biosynthesis bifunctional protein HisB (Q8EFB3; by sequence model)
- Shigella flexneri: hisB, Histidine biosynthesis bifunctional protein HisB (Q83R05; by sequence model)
- Sodalis glossinidius (strain morsitans): hisB, Histidine biosynthesis bifunctional protein HisB (Q2NTX3; by sequence model)
- Stenotrophomonas maltophilia (strain K279a): hisB, Histidine biosynthesis bifunctional protein HisB (B2FPM1; by sequence model)
- Stenotrophomonas maltophilia (strain R551-3): hisB, Histidine biosynthesis bifunctional protein HisB (B4STN9; by sequence model)
- Streptomyces coelicolor (strain ATCC BAA-471 / A3(2) / M145): hisN, Histidinol-phosphatase (Q9K4B1; curator inference; PMID:17851715)
- Thermotoga maritima (strain ATCC 43589 / DSM 3109 / JCM 10099 / NBRC 100826 / MSB8): hisK, Probable histidinol-phosphatase (Q9WZR1)
- Vibrio cholerae serotype O1 (strain ATCC 39315 / El Tor Inaba N16961): hisB, Histidine biosynthesis bifunctional protein HisB (Q9KSX1; by sequence model)
- Vibrio parahaemolyticus serotype O3:K6 (strain RIMD 2210633): hisB, Histidine biosynthesis bifunctional protein HisB (Q87QK9; by sequence model)
- Vibrio vulnificus (strain CMCP6): hisB, Histidine biosynthesis bifunctional protein HisB (Q8D8Q2; by sequence model)
- Vibrio vulnificus (strain YJ016): hisB, Histidine biosynthesis bifunctional protein HisB (Q7MLS4; by sequence model)
- Xanthomonas campestris pv. campestris (strain 8004): hisB, Histidine biosynthesis bifunctional protein HisB (Q4UU42; by sequence model)
- Xanthomonas campestris pv. campestris (strain ATCC 33913 / DSM 3586 / NCPPB 528 / LMG 568 / P 25): hisB, Histidine biosynthesis bifunctional protein HisB (P58882; by sequence model)
- Xanthomonas campestris pv. campestris (strain B100): hisB, Histidine biosynthesis bifunctional protein HisB (B0RSL6; by sequence model)
- Xanthomonas citri pv. citri (strain 306): hisB, Histidine biosynthesis bifunctional protein HisB (P58881; by sequence model)
- Xanthomonas euvesicatoria pv. vesicatoria (strain 85-10) (Xanthomonas campestris pv. vesicatoria): hisB, Histidine biosynthesis bifunctional protein HisB (Q3BUF5; by sequence model)
- Xanthomonas oryzae pv. oryzae (strain KACC10331 / KXO85): hisB, Histidine biosynthesis bifunctional protein HisB (Q5H0K9; by sequence model)
- Xanthomonas oryzae pv. oryzae (strain MAFF 311018): hisB, Histidine biosynthesis bifunctional protein HisB (Q2P3K1; by sequence model)
- Xanthomonas oryzae pv. oryzae (strain PXO99A): hisB, Histidine biosynthesis bifunctional protein HisB (B2SKN6; by sequence model)
- Xylella fastidiosa (strain 9a5c): hisB, Histidine biosynthesis bifunctional protein HisB (Q9PBC7; by sequence model)
- Xylella fastidiosa (strain M12): hisB, Histidine biosynthesis bifunctional protein HisB (B0U3B1; by sequence model)
- Xylella fastidiosa (strain M23): hisB, Histidine biosynthesis bifunctional protein HisB (B2I5X9; by sequence model)
- Xylella fastidiosa (strain Temecula1 / ATCC 700964): hisB, Histidine biosynthesis bifunctional protein HisB (Q87C31; by sequence model)
- Yersinia pestis: hisB, Histidine biosynthesis bifunctional protein HisB (Q8ZFX7; by sequence model)
- Yersinia pseudotuberculosis serotype I (strain IP32953): hisB, Histidine biosynthesis bifunctional protein HisB (Q66C51; by sequence model)

Literature: PMID:17929834, PMID:20023146, PMID:29752410, PMID:16966333
